Vitamin K epoxide reductase complex subunit 1 (VKORC1, UniProt Q9BQB6)

Organism: Homo sapiens
EC: 1.17.4.4

Function
Involved in vitamin K metabolism. Catalytic subunit of the vitamin K epoxide reductase (VKOR) complex which reduces inactive vitamin K 2,3-epoxide to active vitamin K.

Reactions catalysed
Vitamin K1 + Oxidized dithiothreitol => Vitamin K1 2,3-epoxide + 1,4-Dithiothreitol
Vitamin K1 2,3-epoxide => Reduced Vitamin K (phylloquinone)
Acenocoumarol => Vitamin K1 2,3-epoxide + Reduced Vitamin K (phylloquinone)
Vitamin K1 2,3-epoxide => Vitamin K1
Vitamin K1 2,3-epoxide + 1,4-Dithiothreitol => Vitamin K1 + Oxidized dithiothreitol + Water

Regulation
Warfarin inhibits (-) Vitamin K epoxide reductase complex subunit 1
Dicumarol inhibits (-) Vitamin K epoxide reductase complex subunit 1
Acenocoumarol inhibits (-) Vitamin K epoxide reductase complex subunit 1
Anisindione inhibits (-) Vitamin K epoxide reductase complex subunit 1
Fluindione inhibits (-) Vitamin K epoxide reductase complex subunit 1